Pathway figure: Actin cytoskeleton signaling pathway in Cobb chickens
Paper: Exploring Genomic Variants Related to Residual Feed Intake in Local and Commercial Chickens by Whole Genomic Resequencing. Jie Liu, et al. Genes (Basel). 2018 Feb;9(2):57. PMC5852553, Figure 10
Possible Homo sapiens genes, matched automatically to the figure's text: LBP, EGF, GRB2, GNG12, FLNA, CRK, RHOA, DOCK1, PXN, APC, OGA, BAIAP2, LCK, VCL, GSN, TRIO, ABI2

Caption: Actin cytoskeleton signaling pathway in Cobb chickens. Molecular interaction and symbols are the same as the description in . The red symbols show the genes that were differentially expressed in breast muscle.
